microRNA: hsa-miR-2682-5p
Species: Mus musculus
Database: miRTarBase
Content: experimentally tested microRNA to target interactions; genes are those of the organism named

Weak evidence from HITS-CLIP聽, PMID 24038734 (1):
- Serpine1 (serine (or cysteine) peptidase inhibitor, clade E, member 1)
